Causal activity model. Organism: Mus musculus.

1. activity of Errfi1 [mutant phenotype: PMID 16819504]
   occurs in: bile duct [PMID 16819504]
   is causally upstream of or within epithelium development [mutant phenotype: PMID 16819504]
2. activity of Errfi1 [mutant phenotype: PMID 16819504]
   occurs in: gallbladder [PMID 16819504]
   is causally upstream of or within epithelium development [mutant phenotype: PMID 16819504]
3. activity of Errfi1 [mutant phenotype: PMID 16819504]
   occurs in: lung [PMID 16819504]
   is causally upstream of or within epithelium development [mutant phenotype: PMID 16819504]

Gene products: Errfi1

Model: Errfi1 mouse PMID:16819504